theobromine synthase
KEGG ortholog K12730
Symbol: MXMT
EC: 2.1.1.159

## Reactions catalysed
S-Adenosyl-L-methionine + 7-Methylxanthine <=> S-Adenosyl-L-homocysteine + Theobromine (R07919)

## Pathways
Caffeine metabolism (map00232)
Metabolic pathways (map01100)
Biosynthesis of secondary metabolites (map01110)
Microbial metabolism in diverse environments (map01120)

## Functional classification
Enzymes > 2. Transferases > 2.1  Transferring one-carbon groups > 2.1.1  Methyltransferases > 2.1.1.159  theobromine synthase

## References
Uefuji H et al. Molecular cloning and functional characterization of three distinct N-methyltransferases involved in the caffeine biosynthetic pathway in coffee plants. Plant Physiol 132:372-80 (2003) doi:10.1104/pp.102.019679
Ogawa M et al. 7-Methylxanthine methyltransferase of coffee plants. Gene isolation and enzymatic properties. J Biol Chem 276:8213-8 (2001) doi:10.1074/jbc.M009480200
